Possible Homo sapiens genes, matched automatically to the figure's text: RHOA, EIF4E, MTOR

Caption: Apoptotic cells or mAb217 up-regulate TGF-β mRNA expression through p38 MAPK, ERK and JNK, and enhance protein translation through and enhance protein translation through RhoA/PI3K/Akt/mTOR/eIF4E signaling pathway. PSRS – Phosphatidylserine recognition structures.
Paper: Transcriptional and Translational Regulation of Transforming Growth Factor-β Production in Response to Apoptotic Cells. Yi Qun Xiao, et al. J Immunol. ;181(5):3575-3585. PMC2583327, F10
Pathway figure: Transcriptional and Translational Regulation of Transforming Growth FactorB Production in Response to Apoptotic Cells
